A drug

Properties:
Formula: C17H20N2S. C4H4O4
Exact mass: 400.1457
Mol weight: 400.49

Efficacy:
Antiallergic, H1 receptor antagonist

Targets:
HRH1

Pathways of the targets:
Calcium signaling pathway (hsa04020)
Neuroactive ligand-receptor interaction (hsa04080)
Inflammatory mediator regulation of TRP channels (hsa04750)

Metabolism:
Enzyme: CYP2D6

Class:
Anti-allergic agent
DG01557  Histamine receptor antagonist
DG01482  Histamine receptor H1 antagonist
Metabolizing enzyme substrate
DG01644  CYP2D6 substrate

The drug described above: Promethazine maleate
KEGG drug D08432
Also called: Romergan (TN)

Classification:
Anatomical Therapeutic Chemical (ATC) classification > D DERMATOLOGICALS > D04 ANTIPRURITICS, INCL. ANTIHISTAMINES, ANESTHETICS, ETC. > D04A ANTIPRURITICS, INCL. ANTIHISTAMINES, ANESTHETICS, ETC. > D04AA Antihistamines for topical use > D04AA10 Promethazine
Anatomical Therapeutic Chemical (ATC) classification > R RESPIRATORY SYSTEM > R06 ANTIHISTAMINES FOR SYSTEMIC USE > R06A ANTIHISTAMINES FOR SYSTEMIC USE > R06AD Phenothiazine derivatives > R06AD02 Promethazine
Drug groups > Anti-allergic agent > DG01557  Histamine receptor antagonist > DG01482  Histamine receptor H1 antagonist > DG00385  Promethazine
Drug groups > Metabolizing enzyme substrate > DG01644  CYP2D6 substrate > DG00385  Promethazine
Target-based classification of drugs > G Protein-coupled receptors > Rhodopsin family > Histamine > HRH1
Drug metabolizing enzymes and transporters [br08309.html] > Drug metabolizing enzymes

Comment:
Phenothiazine derivative
ATC code: D04AA10 R06AD02
Chemical structure group: DG00385
Product (DG00385): D00480<JP/US> D03290<JP> D08768<JP>

Cross-references:
CAS: 27059-74-1
PubChem: 96025118
LigandBox: D08432
J-GLOBAL: J311.423F
